Enzyme: spermidine---8-amino-7-oxononanoate transaminase
EC 2.6.1.127
Class: Transferases > Transferring nitrogenous groups > Transaminases
Systematic name: spermidine:8-amino-7-oxononanoate aminotransferase
Also called: BIO3-BIO1 (gene name)

## Reaction
- spermidine + 8-amino-7-oxononanoate = N-(3-aminopropyl)-4-aminobutanal + 7,8-diaminononanoate

## Reactions in KEGG
- Spermidine + 8-Amino-7-oxononanoate <=> N-(3-Aminopropyl)-4-aminobutanal + 7,8-Diaminononanoate (R13517)

## Substrates
- spermidine; 8-amino-7-oxononanoate

## Products
- N-(3-aminopropyl)-4-aminobutanal; 7,8-diaminononanoate

## Pathways
- Biotin metabolism (map00780)
- Metabolic pathways (map01100)

## Comment
- A pyridoxal 5'-phosphate enzyme. The enzyme, characterized from the plant Arabidopsis thaliana, differs from enzymes that catalyse a similar reaction by using spermidine as the amino group donor. The enzyme from Arabidopsis thaliana is bifunctional and also catalyses EC 6.3.3.3, dethiobiotin synthase. cf. EC 2.6.1.62, adenosylmethionine---8-amino-7-oxononanoate transaminase, and EC 2.6.1.105, lysine---8-amino-7-oxononanoate transaminase

## Orthologs
- bifunctional dethiobiotin synthetase / spermidine---8-amino-7-oxononanoate transaminase (BIO3-BIO1, K19562): Arabidopsis BIO1

## History
- EC 2.6.1.127 created 2025

## References
- Noble CG et al. The plant Diaminopelargonic acid aminotransferase uses spermidine as its amino donor. Plant J 121:e70076 (2025) PMID:40028677
